Pathway figure: Casein kinase 1A–dependent feedback loop controls autophagy in RAS-driven cancers
Paper: Casein kinase 1α–dependent feedback loop controls autophagy in RAS-driven cancers. Jit Kong Cheong, et al. J Clin Invest. 2015 Apr 1;125(4):1401-1418. PMC4396475, F11
Automatic matches of the figure's words to Homo sapiens gene names (unchecked): RALGDS, MTOR, BNIP3

Caption: Left: Oncogenic RAS, via its downstream PI3K/AKT/mTOR effector pathway, increases CK1α protein abundance to prevent hyperactivation of oncogenic RAS–induced autophagy. CK1α phosphorylates FOXO3A at serine residues 318 and 321 to destabilize FOXO3A, decreasing expression of autophagy genes and limiting autophagic recycling of nutrients. Right: RNAi depletion or pharmacological inhibition of CK1α activity by D4476 stabilizes FOXO3A to elevate basal autophagy and autophagic flux. D4476 sensitizes oncogenic RAS–driven cancer cells to lysosomotropic agents (such as CQ and NH4Cl) via hyperaccumulation of ineffective autophagic vesicles.
